Organism: Homo sapiens

Complexes listed under this subunit:
[this subunit] x4 [PDB; PDB:9bc9, PDB:8sge, PDB:9bcc, PDB:8ebm, PDB:9bca, PDB:8uxs, PDB:8pif, PDB:8sgf]

Subunit: KLHDC2